6,7-dimethyl-8-ribityllumazine synthase 2 (gene RIBH2, UniProt Q2YKV1, HMDBP13881); also called DMRL synthase 2, LS 2, Lumazine synthase 2, BLS, Type II lumazine synthase

Organism: Brucella abortus 2308
EC: 2.5.1.78
Specific function: Catalyzes the formation of 6,7-dimethyl-8-ribityllumazine by condensation of 5-amino-6-(D-ribitylamino)uracil with 3,4-dihydroxy-2-butanone 4-phosphate (PubMed:10482294, PubMed:16165152, PubMed:20195542). This is the penultimate step in the biosynthesis of riboflavin. The isozyme RibH2 but not RibH1 is essential for Brucella intracellular survival and replication inside macrophages or in mice (PubMed:20195542). Displays low catalytic activity in comparison with the isozyme RibH1 (PubMed:16165152). Is a highly immunogenic protein (PubMed:14500496). Activates dendritic cells (DCs) in vitro, increasing the levels of costimulatory molecules and the secretion of proinflammatory cytokines, and recruits DCs, B cells and CD8+ T cells in vivo, both effects in a TLR4-dependent manner (PubMed:16455994). Induces the cross presentation of covalently attached peptides and generates a strong and long-lasting humoral immune response without adjuvants; TLR4 signaling is necessary for the induction of the cytotoxic response but not for antigen cross presentation (PubMed:23029192). Elicits a TLR4-mediated protective response against B16 melanoma in mice, slowing tumor growth and prolonging mice survival (PubMed:25973756).
Domains: DMRL_synthase (PF00885)

Associated metabolites
Lumazine

Pathways
Biosynthesis of cofactors (map01240); Biosynthesis of secondary metabolites (map01110); riboflavin biosynthesis; Riboflavin metabolism (map00740)

Gene Ontology
Biological process: pathogenesis; riboflavin biosynthetic process
Cellular component: cytoplasm; riboflavin synthase complex
Molecular function: 6,7-dimethyl-8-ribityllumazine synthase activity

References
PMID 16299333, PMID 10482294, PMID 14500496, PMID 14660615, PMID 16923880, PMID 16455994, PMID 20195542, PMID 25973756, PMID 10764570, PMID 16165152